Relations of Homo sapiens ZFP90 in Comparative Toxicogenomics Database, through Pathway Commons
This database curates links between chemicals and genes. Its gene-to-gene pairs are inferred by rule, often only because both genes are linked to the same chemical, so the cited papers may not show a direct effect.

ZFP90 has its expression controlled by NOG [PMID 27188386].
ZFP90 is affected by 17beta-estradiol [PMID 22574217]; 2-methylcholine [PMID 21179406]; CGP 52608 [PMID 28238834]; N(alpha)-methyl-L-tryptophan [PMID 31054353]; Resveratrol [PMID 23557933]; aflatoxin B1 [PMID 27153756]; atrazine [PMID 22378314]; benzo[a]pyrene [PMID 27901495]; cisplatin [PMID 27392435, 27594783]; dorsomorphin [PMID 27188386]; doxorubicin [PMID 29803840]; ethyl methanesulfonate [PMID 23649840]; folic acid [PMID 21867686]; formaldehyde [PMID 23649840]; methyl methanesulfonate [PMID 23649840]; methylisothiazolinone [PMID 31629900]; ozone [PMID 35430440]; paracetamol [PMID 26690555]; phenylmercury acetate [PMID 26272509, 27188386]; sodium arsenite [PMID 29301061, 34032870]; sunitinib [PMID 31533062]; temozolomide [PMID 31758290]; trichostatin A [PMID 24935251]; tunicamycin [PMID 29453283]; urethane [PMID 28818685].
ZFP90 is affected by valproic acid [PMID 23179753, 24935251, 28001369, 29154799].
ZFP90 is in a complex with RORA.